A compound

Properties:
* Formula: C26H34O8
* Exact mass: 474.2254
* Mol weight: 474.54

The compound described above: Agrimophol
KEGG compound C10671

Cross-references:
* CAS: 65792-05-4
* PubChem: 12854
* KNApSAcK: C00002688
* NIKKAJI: J2.774.592J
